Increased apoptosis, decreased fetal/adult Leydig Cells
Key event 496, AOP-Wiki

Level of organisation: Cellular
Cell type: Leydig cell
Component: process apoptotic process (GO:0006915), action increased
Upstream events: Glucocorticoid Receptor Agonist, Activation
Downstream events: Reduction, Testosterone synthesis in Leydig cells

Part of:
- Glucocorticoid Receptor (GR) Mediated Adult Leydig Cell Dysfunction Leading to Decreased Male Fertility (AOP 64, as key event)
- Adverse Outcome Pathways diagram related to PBDEs associated male reproductive toxicity (AOP 476, as key event)